Curated chemical-gene interactions, Comparative Toxicogenomics Database
Organism: Paracentrotus lividus

The compound affects the expression of mRNA:
- SM30A, SM50 (PMID 26125595)

The compound results in increased expression of mRNA:
- MSP130 (PMID 26125595)

Effects on cell and tissue processes:
- the compound results in increased nitric oxide biosynthetic process, in Ovary (PMID 26125595)

Compound: Manganese (MeSH D008345)
